A compound

## Properties
- Formula: C16H22N2O3. HCl
- Exact mass: 326.1397
- Mol weight: 326.82

This compound is Procaterol hydrochloride.
KEGG compound C13235
Also called: Lontermin

## Comment
- Same as: D02404

## Cross-references
- CAS: 59828-07-8
- PubChem: 585979
- ChEBI: 32056
